Organism: Shewanella amazonensis (strain ATCC BAA-1098 / SB2B)

Member: Cobyric acid synthase, gene cobQ (Sama_0765), UniProt A1S3L6
  Function: Catalyzes amidations at positions B, D, E, and G on adenosylcobyrinic A,C-diamide. NH(2) groups are provided by glutamine, and one molecule of ATP is hydrogenolyzed for each amidation.
  Evidence for the pathway: by sequence model

Sub-pathway: adenosylcobalamin from cob(II)yrinate a,c-diamide
Step 7 of 7: Adenosylcobinamide-GDP ribazoletransferase, gene cobS (Sama_0763), UniProt A1S3L4, EC 2.7.8.26
  alpha-ribazole + adenosylcob(III)inamide-GDP = adenosylcob(III)alamin + GMP + H(+) [RHEA:16049]
  alpha-ribazole 5'-phosphate + adenosylcob(III)inamide-GDP = adenosylcob(III)alamin 5'-phosphate + GMP + H(+) [RHEA:23560]
  Cofactors: Mg(2+)
  Location: Cell inner membrane; Multi-pass membrane protein
  Function: Joins adenosylcobinamide-GDP and alpha-ribazole to generate adenosylcobalamin (Ado-cobalamin). Also synthesizes adenosylcobalamin 5'-phosphate from adenosylcobinamide-GDP and alpha-ribazole 5'-phosphate.
  Evidence for the pathway: by sequence model

Pathway: adenosylcobalamin biosynthesis (cofactor biosynthesis) in Shewanella amazonensis (strain ATCC BAA-1098 / SB2B).
